Reaction: H+ + NADPH + 5-Oxoavermectin ''2b'' aglycone <-> NADP+ + Avermectin B2b aglycone (SABIO-RK)